Reaction: diphosphate (MNXM11) + pentalenene (MNXM1585) = (2E,6E)-farnesyl diphosphate (MNXM1363833)
Mass and charge balanced.

The same reaction in each source database:
- KEGG: trans,trans-Farnesyl diphosphate <=> Pentalenene + Diphosphate
- MetaCyc: (2E,6E)-farnesyl diphosphate => pentalenene + diphosphate
- Rhea: (2E,6E)-farnesyl diphosphate = pentalenene + diphosphate
- ModelSEED: Farnesyldiphosphate = PPi + H+ + Pentalenene

Names: 2-trans,6-trans-farnesyldiphosphate diphosphate-lyase (cyclizing, pentalenene-forming); (2E,6E)-farnesyl diphosphate diphosphate-lyase (cyclizing, pentalenene-forming); 2-trans,6-trans-farnesyldiphosphate diphosphate-lyase (cyclizing,; R02305; pentalenene synthase; pentalenene synthetase; pentalenene-forming)
EC numbers: 4.2.3.7 (pentalenene synthase)
Source identifiers: KEGG R02305, MetaCyc PENTALENENE-SYNTHASE-RXN, Rhea 18081, ModelSEED rxn01656
MetaNetX MNXR107433
